Fcer1a (MGI:MGI:95494)
Organism: Mus musculus
Type: Gene Ontology causal activity model

Annotated activities:
- Fcer1a has IgE binding [direct assay: PMID 2527850]
- Fcer1a has IgE receptor activity [mutant phenotype: PMID 8252632]
- Fcer1a has IgE receptor activity; occurs in mast cell [direct assay: PMID 9000133]
- Fcer1a acts causally upstream of or within positive regulation of mast cell degranulation [direct assay: PMID 9000133]
- Fcer1a acts causally upstream of or within cell surface receptor signaling pathway (occurs in mast cell) [direct assay: PMID 9000133]
- Fcer1a acts causally upstream of or within positive regulation of interleukin-3 production [direct assay: PMID 9000133]
- Fcer1a acts causally upstream of or within leukotriene biosynthetic process (occurs in mast cell) [direct assay: PMID 9000133]
- Fcer1a acts causally upstream of or within positive regulation of type I hypersensitivity [mutant phenotype: PMID 8252632]
- Fcer1a acts causally upstream of or within serotonin secretion [mutant phenotype: PMID 8252632]
- Fcer1a acts causally upstream of or within cell surface receptor signaling pathway [mutant phenotype: PMID 8252632]
- Fcer1a acts causally upstream of or within positive regulation of peptidyl-tyrosine phosphorylation [direct assay: PMID 7506729, PMID 9000133]
- Fcer1a acts causally upstream of or within signal transduction [direct assay: PMID 12192036]
- Fcer1a acts causally upstream of or within serotonin secretion (occurs in mast cell) [direct assay: PMID 9000133]
- Fcer1a acts causally upstream of or within positive regulation of JUN kinase activity [direct assay: PMID 9000133]
- Fcer1a acts causally upstream of or within positive regulation of calcium-mediated signaling [direct assay: PMID 9000133]
- Fcer1a acts causally upstream of or within positive regulation of granulocyte macrophage colony-stimulating factor production [direct assay: PMID 9000133]
- Fcer1a acts causally upstream of or within positive regulation of MAP kinase activity (occurs in mast cell) [direct assay: PMID 9000133]
- Fcer1a has protein binding; input Hcls1 [physical interaction: PMID 7506729]
Other statements:
- Fcer1a (located in external side of plasma membrane (part of mast cell)) [direct assay: PMID 9000133]
- Fcer1a (located in external side of plasma membrane) [direct assay: PMID 2527850]
- Fcer1a (located in membrane raft) [author statement supported by traceable reference: PMID 12192036]
- Fcer1a (located in plasma membrane) [direct assay: PMID 2527850]